# Uracil permease (FUR4, YBR021W, UniProt P05316)

Organism: Saccharomyces cerevisiae S288C
Location: Membrane; Multi-pass membrane protein
General function: Involved in nucleobase transmembrane transporter activity
Specific function: Transport of uracil

## Metabolites
Uracil; hydron

## Gene Ontology
Component: cell part; membrane
Function: substrate-specific transmembrane transporter activity; nucleobase, nucleoside, nucleotide and nucleic acid transmembrane transporter activity; nucleobase transmembrane transporter activity; transporter activity; transmembrane transporter activity
Process: nucleobase, nucleoside, nucleotide and nucleic acid transport; transmembrane transport; establishment of localization; transport

## References
PMID 3276521, PMID 8091864, PMID 7813418, PMID 18407956